# ALG13
Organism: Homo sapiens
Identifier: Q9NP73
Protein name: UDP-N-acetylglucosamine transferase subunit ALG13

Regulation collected from pathway and interaction resources:
- Binding partners, no direction known: ATN1 [HPRD, SPIKE; PMID 16713569, 17145710]; BAG4 [HINT, HuRI; PMID 34133714]; RERE [HPRD, SPIKE; PMID 16713569, 17145710]

Intercellular roles and location: intracellular